plcd1a, phospholipase C, delta 1a (Danio rerio)
===============================================

Lipid-related gene in the LIPID MAPS Proteome Database (LMP012012). Gene ID 555443. UniProt A7MD68.

Synonyms: zgc:165641
Catalytic Activity: 1-phosphatidyl-1D-myo-inositol 4,5- bisphosphate + H(2)O = 1D-myo-inositol 1,4,5-trisphosphate + diacylglycerol.
Similarity: Contains 1 C2 domain.
Similarity: Contains 1 PH domain.
Similarity: Contains 1 PI-PLC X-box domain.
Similarity: Contains 1 PI-PLC Y-box domain.
Similarity: Contains 3 EF-hand domains.
Similarity: Contains C2 domain.
Similarity: Contains Cdomain.
Similarity: Contains PH domain.
Similarity: Contains PI-PLC X-box domain.
Similarity: Contains PI-PLC Y-box domain.
GO function: calcium ion binding (IEA); phosphatidylinositol phospholipase C activity (IEA); signal transducer activity (IEA)
GO process: intracellular signal transduction (IEA); lipid catabolic process (IEA)
Domains: 1-phosphatidylinositol 4,5-bisphosphate phosphodiesterase delta-1; C2 domain; EF-Hand 1, calcium-binding site; EF-hand domain; EF-hand domain pair; PLC-like phosphodiesterase, TIM beta/alpha-barrel domain; Phosphoinositide phospholipase C family; Phospholipase C, phosphatidylinositol-specific , X domain; Phospholipase C, phosphatidylinositol-specific, Y domain; Phospholipase C, phosphoinositol-specific, EF-hand-like; Pleckstrin homology domain; Pleckstrin homology-like domain